Srbd1: innate immunity interactions
Curated in InnateDB. Organism: Mus musculus.

- Tal1 interacts with Srbd1 (physical association; Srbd1 dna). chromatin immunoprecipitation assay, hematopoietic progenitor cell, hematopoietic cell line, PMID 19346495